Caption: Proposed model of negative regulation of autophagy during Yp infection. Pathway map for regulation of the autophagy process highlights proteins that were identified by the RPMA analysis (Yellow star). Red lines depict inhibitor signals and green lines depict activation. The RPMA results demonstrate activation of AKT and p53, and inhibition of AMPKα-1, during Yp infection. In addition, immunofluorescence data (Figure ) shows a dramatic increase in cytoplasmic localization of p53 protein during Yp infection, and also the LC3-I to LC3-II conversion is significantly reduced (Figure ). These findings together suggest coordinate negative regulation of autophagy in human bronchial epithelial cells following infection with Yp.
Paper: Host response during Yersinia pestis infection of human bronchial epithelial cells involves negative regulation of autophagy and suggests a modulation of survival-related and cellular growth pathways. Farhang Alem, et al. Front Microbiol. 2015;6:50. PMC4327736, F5
Pathway figure: Proposed model of negative regulation of autophagy during Yp infection
